Automatic matches of the figure's words to Homo sapiens gene names (unchecked): VHL, MTOR, EPO, BNIP3, TGFA, EGFR, MAPKAPK2, MAPKAPK3

Caption: Normal biology of the VHL-HIF axis in the setting of (A) normoxia and (B) hypoxia. In normoxic conditions, HIFα is hydroxylated on specific proline residues by prolyl-hydroxylases. VHL acts as the sensor for these hydroxylated proline residues as part of the VHL-E3 ubiquitin ligase. This polyubiquitinates HIFα and marks it for degradation by the proteasome. In hypoxic conditions (or in the presence of aberrant VHL), HIFα is allowed to accumulate in the cell. (C) It associates with HIFβ, and this complex translocates to the nucleus and acts as a transcription factor binding to hypoxia response elements and up-regulating oxygen sensitive genes. These include vascular endothelial growth factor (VEGF), platelet-derived growth factor (PDGF), transforming growth factor alpha (TGFα), glucose transporter-1 (GLUT1), carbonic anhydrase IX (CA-IX), erythropoietin (EPO), and others. Examples of certain ligands’ receptors are given, including VEGF receptor (VEGFR), PDGF receptor (PDGFR), and the receptor for TNFα, epidermal growth factor receptor (EGFR). Shown is the downstream signaling for 1 of these receptors, VEGFR, including through the PI3 kinase (PI3K)/AKT/mTOR, p38 MAP kinase (p38MAPK), and RAS/RAF/MEK/ERK pathways. Examples of agents that impact on this cascade are given, and where they act on the pathway is shown.
Paper: The von Hippel-Lindau Gene. Peter E. Clark, et al. Cancer. ;113(7 Suppl):1768-1778. PMC2963103, F1
Pathway figure: Normal biology of the VHL-HIF axis in the setting of (A) normoxia and (B) hypoxia
